naringenin
Gallus gallus, Comparative Toxicogenomics Database, MeSH C005273

Naringenin binds to protein:
- ESR1 (PMID 11162928)
